Relations of Homo sapiens 27-Hydroxycholesterol in Comparative Toxicogenomics Database, through Pathway Commons

27-Hydroxycholesterol is produced from cholesterol.